Nifedipine Drug Metabolism Action Pathway (PW145204)

Organism: Homo sapiens
Category: Drug Action

Compounds and other labels in the diagram:
Nifedipine